2-chloro-6-(1H-pyrrol-3-yl)aniline (cpd23570) in ModelSEED biochemistry

formula C10H9ClN2, charge 0, mass 192.0; SMILES Nc1c(Cl)cccc1-c1cc[nH]c1; InChIKey VLWKKIHFPGKVHZ-UHFFFAOYSA-N

Synonyms: 2-chloro-6-(1H-pyrrol-3-yl)benzenamine; 2-chloro-6-(pyrrol-3-yl)aniline; 4-(2-amino-3-chlorophenyl)pyrrole; monodechloroaminopyrrolnitrin

MetaCyc CPD-12774; ChEBI 85785

Formed in:
- 7-Chloro-L-tryptophan => CO2 + 2 H+ + 2-chloro-6-(1H-pyrrol-3-yl)aniline (rxn22144)
- O2 + 7-Chloro-L-tryptophan + Donor-H2 <=> 2 H2O + CO2 + Acceptor + 2-chloro-6-(1H-pyrrol-3-yl)aniline (rxn46922)
- O2 + 2 H+ + 7-Chloro-L-tryptophan + Donor-H2 <=> 2 H2O + CO2 + 2-chloro-6-(1H-pyrrol-3-yl)aniline + Sulfur-Acceptors (rxn53049)
Consumed in:
- Cl- + 2-chloro-6-(1H-pyrrol-3-yl)aniline <=> H+ + 3-chloro-4-(2-amino-3-chlorophenyl)pyrrole (rxn22142)
- O2 + H+ + Cl- + FADH2 + 2-chloro-6-(1H-pyrrol-3-yl)aniline => 2 H2O + FAD + 3-chloro-4-(2-amino-3-chlorophenyl)pyrrole (rxn43285)